Schematic diagram illustrating the possible interplay between the EGFR and CK2 signaling pathways that regulate GBM cell proliferation
Simultaneous blockade of interacting CK2 and EGFR pathways by tumor-targeting nanobioconjugates increases therapeutic efficacy against glioblastoma multiforme. Szu-Ting Chou, et al. J Control Release. ;244(Pt A):14-23. PMC5308909, F7

A schematic diagram illustrating the possible interplay between the EGFR and CK2 signaling pathways that regulate GBM cell proliferation. An attached “P” indicates phosphorylation. PD-L1 - programmed death-ligand 1, EGFR - epidermal growth factor receptor, heat shock protein 90 - Hsp90, Cdc37 - co-chaperone of Hsp90, Akt - a serine/threonine protein kinase, CK2 - protein kinase CK2, NICD - intracellular domain of the Notch receptor, PTEN - tensin homolog deleted on chromosome 10, Gli1 - glioma-associated oncogene homolog 1 (zinc finger protein). Nestin and c-Myc are cancer stem cell markers important for glioma invasion. Catenins are cell-cell adhesion proteins; β-catenin also regulates transcription and is part of the Wnt signaling pathway that regulates cell proliferation and migration.

Possible Homo sapiens genes, matched automatically to the figure's text: EGFR, CDC37, PTEN, CTNNB1, GLI1
